E2F4 (E2F transcription factor 4, p107/p130-binding) (part 1 of 2)
Signalling relations curated in SPIKE. Organism: Homo sapiens.

Member of: E2F transcription repressors (family); E2F4-RBL2 (complex); p107*/E2F4/DP2* (complex); p130*/E2F4/DP2*/_br_Sin3B/HDAC1/SUV39H1 (complex); E2F4-5 (family); E2Fs/E2Fs inhibitors (family); E2F4-SMAD3 (complex); E2F4/5 (family); Rb:E2F4:DP-1 (complex)
Upstream: RBL1 activates (+) E2F4 by physical interaction [Dimova 2005, PMID 15838517]
Upstream: RBL2 activates (+) E2F4 by physical interaction [Dimova 2005, PMID 15838517]
Upstream: CEBPB activates (+) the regulation of MYC by E2F4-SMAD3 by transcription regulation, acting on E2F4 [Gomis 2006, PMID 16959612]
Downstream: E2F4 activates (+) AURKB by transcription regulation. Generated from Curie catalysis cre1089 and reaction () [Calzone 2008, PMID 18319725]
Downstream: E2F4 activates (+) ACR by transcription regulation. Generated from Curie catalysis cre1087 and reaction () [Calzone 2008, PMID 18319725]
Downstream: E2F4 inhibits (-) ATM by transcription regulation. Generated from Curie catalysis cre1088 and reaction () [Calzone 2008, PMID 18319725]
Downstream: E2F4 inhibits (-) RRM1 by transcription regulation. Generated from Curie catalysis cre1162 and reaction () [Calzone 2008, PMID 18319725]
Downstream: E2F4 activates (+) METAP2 by transcription regulation. CDTYPE:UNKNOWN_TRANSITION
CELLDESIGNER_TYPE: TRANSCRIPTIONGenerated from Curie catalysis cre1135 and reaction (re1135) [Calzone 2008, PMID 18319725]
Downstream: E2F4 activates (+) DHFR by transcription regulation. CDTYPE:UNKNOWN_TRANSITION
CELLDESIGNER_TYPE: TRANSCRIPTIONGenerated from Curie catalysis cre1112 and reaction (re1112) [Calzone 2008, PMID 18319725]
Downstream: E2F4 activates (+) CSTF3 by transcription regulation. CDTYPE:UNKNOWN_TRANSITION
CELLDESIGNER_TYPE: TRANSCRIPTIONGenerated from Curie catalysis cre1110 and reaction (re1110) [Calzone 2008, PMID 18319725]
Downstream: E2F4 activates (+) MLH1 by transcription regulation. CDTYPE:UNKNOWN_TRANSITION
CELLDESIGNER_TYPE: TRANSCRIPTIONGenerated from Curie catalysis cre1136 and reaction (re1136) [Calzone 2008, PMID 18319725]
Downstream: E2F4 activates (+) DDX11 by transcription regulation. CDTYPE:UNKNOWN_TRANSITION
CELLDESIGNER_TYPE: TRANSCRIPTIONGenerated from Curie catalysis cre1111 and reaction (re1111) [Calzone 2008, PMID 18319725]
Downstream: E2F4 activates (+) MRPL27 by transcription regulation. CDTYPE:UNKNOWN_TRANSITION
CELLDESIGNER_TYPE: TRANSCRIPTIONGenerated from Curie catalysis cre1137 and reaction (re1137) [Calzone 2008, PMID 18319725]
Downstream: E2F4 activates (+) MCM3 by transcription regulation. CDTYPE:UNKNOWN_TRANSITION
CELLDESIGNER_TYPE: TRANSCRIPTIONGenerated from Curie catalysis cre1130 and reaction (re1130) [Calzone 2008, PMID 18319725]
Downstream: E2F4 activates (+) MSH2 by transcription regulation. CDTYPE:UNKNOWN_TRANSITION
CELLDESIGNER_TYPE: TRANSCRIPTIONGenerated from Curie catalysis cre1138 and reaction (re1138) [Calzone 2008, PMID 18319725]
Downstream: E2F4 activates (+) MCM6 by transcription regulation. CDTYPE:UNKNOWN_TRANSITION
CELLDESIGNER_TYPE: TRANSCRIPTIONGenerated from Curie catalysis cre1132 and reaction (re1132) [Calzone 2008, PMID 18319725]
Downstream: E2F4 activates (+) MCM5 by transcription regulation. CDTYPE:UNKNOWN_TRANSITION
CELLDESIGNER_TYPE: TRANSCRIPTIONGenerated from Curie catalysis cre1131 and reaction (re1131) [Calzone 2008, PMID 18319725]
Downstream: E2F4 activates (+) E2F1 by transcription regulation. CDTYPE:UNKNOWN_TRANSITION
CELLDESIGNER_TYPE: TRANSCRIPTIONGenerated from Curie catalysis cre1115 and reaction (re1115) [Calzone 2008, PMID 18319725]
Downstream: E2F4 activates (+) DBF4B by transcription regulation. CDTYPE:UNKNOWN_TRANSITION
CELLDESIGNER_TYPE: TRANSCRIPTIONGenerated from Curie catalysis cre1114 and reaction (re1114) [Calzone 2008, PMID 18319725]
Downstream: E2F4 activates (+) E2F7 by transcription regulation. CDTYPE:UNKNOWN_TRANSITION
CELLDESIGNER_TYPE: TRANSCRIPTIONGenerated from Curie catalysis cre1116 and reaction (re1116) [Calzone 2008, PMID 18319725]
Downstream: E2F4 inhibits (-) NDC80 by transcription regulation. Generated from Curie catalysis cre1127 and reaction () [Calzone 2008, PMID 18319725]
Downstream: E2F4 inhibits (-) CNOT9 by transcription regulation. Generated from Curie catalysis cre1161 and reaction () [Calzone 2008, PMID 18319725]
Downstream: E2F4 activates (+) CDC20 by transcription regulation. CDTYPE:UNKNOWN_TRANSITION
CELLDESIGNER_TYPE: TRANSCRIPTIONGenerated from Curie catalysis cre1102 and reaction (re1102) [Calzone 2008, PMID 18319725]
Downstream: E2F4 activates (+) CDC25A by transcription regulation. CDTYPE:UNKNOWN_TRANSITION
CELLDESIGNER_TYPE: TRANSCRIPTIONGenerated from Curie catalysis cre1103 and reaction (re1103) [Calzone 2008, PMID 18319725]
Downstream: E2F4 activates (+) CDKN2C by transcription regulation. CDTYPE:UNKNOWN_TRANSITION
CELLDESIGNER_TYPE: TRANSCRIPTIONGenerated from Curie catalysis cre1104 and reaction (re1104) [Calzone 2008, PMID 18319725]
Downstream: E2F4 activates (+) CHEK1 by transcription regulation. CDTYPE:UNKNOWN_TRANSITION
CELLDESIGNER_TYPE: TRANSCRIPTIONGenerated from Curie catalysis cre1106 and reaction (re1106) [Calzone 2008, PMID 18319725]
Downstream: E2F4 activates (+) CHEK2 by transcription regulation. CDTYPE:UNKNOWN_TRANSITION
CELLDESIGNER_TYPE: TRANSCRIPTIONGenerated from Curie catalysis cre1107 and reaction (re1107) [Calzone 2008, PMID 18319725]
Downstream: E2F4 activates (+) PRKDC by transcription regulation. CDTYPE:UNKNOWN_TRANSITION
CELLDESIGNER_TYPE: TRANSCRIPTIONGenerated from Curie catalysis cre1153 and reaction (re1153) [Calzone 2008, PMID 18319725]
Downstream: E2F4 activates (+) CACYBP by transcription regulation. CDTYPE:UNKNOWN_TRANSITION
CELLDESIGNER_TYPE: TRANSCRIPTIONGenerated from Curie catalysis cre1164 and reaction (re1164) [Calzone 2008, PMID 18319725]
Downstream: E2F4 activates (+) RFC5 by transcription regulation. CDTYPE:UNKNOWN_TRANSITION
CELLDESIGNER_TYPE: TRANSCRIPTIONGenerated from Curie catalysis cre1160 and reaction (re1160) [Calzone 2008, PMID 18319725]